Data on one enzyme class from the literature (BRENDA) (part 3 of 5)

Ki:
- inhibition kinetics, steady-state progress curves are obtained for the inactivation of LSD1; Homo sapiens [Culhane 2006]
- 0.0000189 mM for histone H3 (pH 7.5, 25°C); Homo sapiens [Burg 2016]
- 0.0000189 mM for histone H3 (pH 7.5, 25°C, recombinant enzyme); Homo sapiens [Burg 2016]
- 0.00003 mM for L-seryl-L-arginyl-L-threonyl-L-methionyl-L-glutaminyl-L-threonyl-L-alanyl-L-arginyl-L-lysyl-L-seryl-L-threonylglycylglycyl-L-lysyl-L-alanyl-L-prolyl-L-arginyl-L-lysyl-L-glutaminyl-L-leucine (pH 7.5, 25°C); Homo sapiens [Amano 2017]
- 0.00006 mM for N2-L-seryl-L-arginyl-L-threonyl-L-methionyl-L-glutaminyl-L-threonyl-L-alanyl-L-arginyl-L-lysyl-L-seryl-L-threonylglycylglycyl-L-lysyl-L-alanyl-L-prolyl-L-arginyl-L-lysyl-L-glutaminyl-L-leucyl-(N6-(L-seryl))-L-lysine-amide (pH 7.5, 25°C); Homo sapiens [Amano 2017]
- 0.000098 mM for L-alanyl-L-arginyl-L-threonyl-L-methionyl-L-glutaminyl-L-threonyl-L-alanyl-L-arginyl-L-lysyl-L-seryl-L-threonylglycylglycyl-L-lysyl-L-alanyl-L-prolyl-L-arginyl-L-lysyl-L-glutaminyl-L-leucine (pH 7.5, 25°C); Homo sapiens [Amano 2017]
- 0.00015 mM for [histone H3 peptide 21mer]-L-methionine4 (pH 8.0, 25°C, recombinant wild-type LSD2); Mus musculus [Karytinos 2009]
- 0.00029 mM for N2-L-seryl-L-arginyl-L-threonyl-L-methionyl-L-glutaminyl-L-threonyl-L-alanyl-L-arginyl-L-lysyl-L-seryl-L-threonylglycylglycyl-L-lysyl-L-alanyl-L-prolyl-L-arginyl-L-lysyl-L-glutaminyl-L-leucyl-L-alanyl-L-threonyl-(N6-(L-seryl))-L-lysine-amide (pH 7.5, 25°C); Homo sapiens [Amano 2017]
- 0.00038 mM for N2-L-seryl-L-arginyl-L-threonyl-L-methionyl-L-glutaminyl-L-threonyl-L-alanyl-L-arginyl-L-lysyl-L-seryl-L-threonylglycylglycyl-L-lysyl-L-alanyl-L-prolyl-L-arginyl-(N6-(L-seryl))-L-lysyl-L-glutaminyl-L-leucine (pH 7.5, 25°C); Homo sapiens [Amano 2017]
- 0.0014 mM for N2-L-alanyl-L-arginyl-L-threonyl-L-methionyl-L-glutaminyl-L-threonyl-L-alanyl-L-arginyl-L-lysyl-L-seryl-L-threonylglycylglycyl-L-lysyl-L-alanyl-L-prolyl-L-arginyl-N6-(2-hydroxyacetyl)-L-lysyl-L-glutaminyl-L-leucine (pH 7.5, 25°C); Homo sapiens [Amano 2017]
- 0.00177 mM for histone H3 1-21 peptide (pH 7.5, 25°C, recombinant enzyme); Homo sapiens [Burg 2016]
- 0.00177 mM for histone H3-1-21 (pH 7.5, 25°C); Homo sapiens [Burg 2016]
- 0.002 mM for [histone H3 peptide 21mer]-L-glutamine4 (pH 8.0, 25°C, recombinant wild-type LSD2); Mus musculus [Karytinos 2009]
- 0.0043 mM for L-alanyl-L-arginyl-L-threonyl-N6-(prop-2-yn-1-yl)lysyl-L-glutaminyl-L-threonyl-L-alanyl-L-arginyl-L-lysyl-L-seryl-L-threonylglycylglycyl-L-lysyl-L-alanyl-L-prolyl-L-arginyl-L-lysyl-L-glutaminyl-L-leucyl-L-alanine (pH and temperature not specified in the publication); Homo sapiens [Culhane 2006]
- 0.0063 mM for L-homoseryseryl-L-arginyl-L-threonyl-L-methionyl-L-glutaminyl-L-threonyl-L-alanyl-L-arginyl-L-lysyl-L-seryl-L-threonylglycylglycyl-L-lysyl-L-alanyl-L-prolyl-L-arginyl-L-lysyl-L-glutaminyl-L-leucyl-(N6-(L-homoseryl))-L-lysine (pH 7.5, 25°C); Homo sapiens [Amano 2017]
- 0.0066 mM for [histone H3 peptide 21mer]-N6-methyl-L-lysine9 (pH 8.0, 25°C, recombinant wild-type LSD2); Mus musculus [Karytinos 2009]
- 0.0098 mM for N2-L-alanyl-L-arginyl-L-threonyl-L-methionyl-L-glutaminyl-L-threonyl-L-alanyl-L-arginyl-L-lysyl-L-seryl-L-threonylglycylglycyl-N6-(2-hydroxyacetyl)-L-lysyl-L-alanyl-L-prolyl-L-arginyl-L-lysyl-L-glutaminyl-L-leucine (pH 7.5, 25°C); Homo sapiens [Amano 2017]
- 0.0156 mM for L-alanyl-L-arginyl-L-threonyl-6-(aziridin-1-yl)norleucyl-L-glutaminyl-L-threonyl-L-alanyl-L-arginyl-L-lysyl-L-seryl-L-threonylglycylglycyl-L-lysyl-L-alanyl-L-prolyl-L-arginyl-L-lysyl-L-glutaminyl-L-leucyl-L-alanine (pH and temperature not specified in the publication); Homo sapiens [Culhane 2006]
- 0.033 mM for [histone H3 peptide 21mer]-L-lysine4 (pH 8.0, 25°C, recombinant wild-type LSD2); Mus musculus [Karytinos 2009]
- 0.046 mM for [histone H3 peptide 21mer]-L-arginine4 (pH 8.0, 25°C, recombinant wild-type LSD2); Mus musculus [Karytinos 2009]
- 0.058 mM for [histone H3 peptide 21mer]-N6,N6,N6-trimethyl-L-lysine4 (pH 8.0, 25°C, recombinant wild-type LSD2); Mus musculus [Karytinos 2009]
- 0.17 mM for (2-hydroxyacetyl)-L-arginyl-L-threonyl-L-methionyl-L-glutaminyl-L-threonyl-L-alanyl-L-arginyl-L-lysyl-L-seryl-L-threonylglycylglycyl-L-lysyl-L-alanyl-L-prolyl-L-arginyl-L-lysyl-L-glutaminyl-L-leucine (pH 7.5, 25°C); Homo sapiens [Amano 2017]
- 0.5 mM for (2-hydroxyacetyl)-L-alanyl-L-arginyl-L-threonyl-L-methionyl-L-glutaminyl-L-threonyl-L-alanyl-L-arginyl-L-lysyl-L-seryl-L-threonylglycylglycyl-L-lysyl-L-alanyl-L-prolyl-L-arginyl-L-lysyl-L-glutaminyl-L-leucine (pH 7.5, 25°C); Homo sapiens [Amano 2017]
- 0.5 mM for L-arginyl-L-threonyl-L-methionyl-L-glutaminyl-L-threonyl-L-alanyl-L-arginyl-L-lysyl-L-seryl-L-threonylglycylglycyl-L-lysyl-L-alanyl-L-prolyl-L-arginyl-L-lysyl-L-glutaminyl-L-leucine (pH 7.5, 25°C); Homo sapiens [Amano 2017]
- 0.5 mM for N-(hydroxyacetyl)-L-alanyl-L-arginyl-L-threonyl-L-methionyl-L-glutaminyl-L-threonyl-L-alanyl-L-arginyl-L-lysyl-L-seryl-L-threonylglycylglycyl-L-lysyl-L-alanyl-L-prolyl-L-arginyl-N6-(hydroxyacetyl)-L-lysyl-L-glutaminyl-L-leucine (pH 7.5, 25°C); Homo sapiens [Amano 2017]
- 0.5 mM for N-(hydroxyacetyl)-L-alanyl-L-arginyl-L-threonyl-L-methionyl-L-glutaminyl-L-threonyl-L-alanyl-L-arginyl-L-lysyl-L-seryl-L-threonylglycylglycyl-N6-(hydroxyacetyl)-L-lysyl-L-alanyl-L-prolyl-L-arginyl-L-lysyl-L-glutaminyl-L-leucine (pH 7.5, 25°C); Homo sapiens [Amano 2017]

IC50:
- 0.000147 mM for 4-([[(1S,2R)-2-phenylcyclopropyl]amino]ethyl)benzene-1-sulfonamide (pH 8.5, 22°C); Homo sapiens [Schulz-Fincke 2018]
- 0.000153 mM for histone H3 (pH 7.5, 25°C, recombinant enzyme); Homo sapiens [Burg 2016]
- 0.000154 mM for PCPA-Lys-4 H3-11 (pH not specified in the publication, temperature not specified in the publication); Homo sapiens [Kakizawa 2018]
- 0.00018 mM for PCPA-Orn-4 H3-11 (pH not specified in the publication, temperature not specified in the publication); Homo sapiens [Kakizawa 2018]
- 0.000195 mM for 4-([[(1S,2R)-2-phenylcyclopropyl]amino]ethyl)benzamide (pH 8.5, 22°C); Homo sapiens [Schulz-Fincke 2018]
- 0.0048 mM for histone H3-1-21 (pH 7.5, 25°C); Homo sapiens [Burg 2016]
- 0.00484 mM for histone H3 1-21 peptide (pH 7.5, 25°C, recombinant enzyme); Homo sapiens [Burg 2016]
- 0.283 mM for 3-[(E)-2-[2-(5-fluoro-2-hydroxyphenyl)pyridin-4-yl]ethenyl]N'-hydroxybenzene-1-carboximidamide (pH not specified in the publication, temperature not specified in the publication); Homo sapiens [Duan 2018]

KM:
- Michaelis-Menten steady-state kinetics of N-terminally truncated KDM1A and differential KDM1A/CoREST complexes using an H3K4me2 1-21 peptide substrate; Homo sapiens [Burg 2016]
- Michaelis-Menten steady-state kinetics, stopped-flow data, kinetic isotope effects at different pH values from pH 7.0-9.5, overview; Homo sapiens [Gaweska 2009]
- dissociation constant for substrate H3K4me2 peptide 3-21 is 0.080 mM; Homo sapiens [Culhane 2006]
- 0.0026 mM for H3K4me2 (1-21 aa) peptide (recombinant enzyme LSD1, pH 7.5, 25°C); Homo sapiens [Gaweska 2009]
- 0.00446 mM for [histone H3]-N6,N6-L-dimethyllysine4-1-21 (recombinant enzyme, pH 7.5, 25°C); Homo sapiens [Burg 2016]
- 0.00446 mM for H3K4me2 1-21 peptide (pH 7.5, 25°C, recombinant N-terminally truncated KDM1A); Homo sapiens [Burg 2016]
- 0.0051 mM for [histone H3 peptide 30mer]-N6-methyl-L-lysine4 (pH 8.0, 25°C, recombinant wild-type LSD2); Mus musculus [Karytinos 2009]
- 0.0066 mM for [histone H3 peptide 21mer]-N6,N6-dimethyl-L-lysine4-dimethyl-L-lysine9 (pH 8.0, 25°C, recombinant wild-type LSD2); Mus musculus [Karytinos 2009]
- 0.0081 mM for [histone H3 peptide 21mer]-N6-methyl-L-lysine4-methyl-L-arginine17 (pH 8.0, 25°C, recombinant wild-type LSD2); Mus musculus [Karytinos 2009]
- 0.00814 mM for [histone H3]-N6,N6-L-dimethyllysine4-1-21 (recombinant enzyme, presence of activator CoREST, pH 7.5, 25°C); Homo sapiens [Burg 2016]
- 0.00814 mM for H3K4me2 1-21 peptide (pH 7.5, 25°C, recombinant N-terminally truncated KDM1A-CoREST-C complex); Homo sapiens [Burg 2016]
- 0.00889 mM for [histone H3]-N6,N6-L-dimethyllysine4-1-21 (recombinant enzyme, presence of a protein corresponding to the linker region of activator CoREST, pH 7.5, 25°C); Homo sapiens [Burg 2016]
- 0.00889 mM for H3K4me2 1-21 peptide (pH 7.5, 25°C, recombinant N-terminally truncated KDM1A-CoREST-Linker complex); Homo sapiens [Burg 2016]
- 0.0089 mM for [histone H3]-N6-methyl-L-lysine4 (pH 8.0, 22°C, recombinant LSD1); Arabidopsis thaliana [Spedaletti 2008]
- 0.009 mM for [histone H3 peptide 21mer]-N6-methyl-L-lysine4-methyl-L-lysine9 (pH 8.0, 25°C, recombinant wild-type LSD2); Mus musculus [Karytinos 2009]
- 0.0107 mM for [histone H3]-N6,N6-dimethyl-L-lysine4 (pH 8.0, 22°C, recombinant LSD1); Arabidopsis thaliana [Spedaletti 2008]
- 0.0113 mM for [histone H3 peptide 21mer]-N6-methyl-L-lysine4 (pH 8.0, 25°C, recombinant wild-type LSD2); Mus musculus [Karytinos 2009]
- 0.0125 mM for [histone H3 peptide 21mer P16A]-N6-methyl-L-lysine4 (pH 8.0, 25°C, recombinant wild-type LSD2); Mus musculus [Karytinos 2009]
- 0.0705 mM for [histone H3 peptide 21mer]-N6-methyl-L-lysine4-acetyl-L-lysine9 (pH 8.0, 25°C, recombinant wild-type LSD2); Mus musculus [Karytinos 2009]
- 0.092 mM for [histone H3 peptide 21mer]-N6-methyl-L-lysine4 (pH 8.0, 25°C, recombinant wild-type LSD2); Mus musculus [Karytinos 2009]
- 0.195 mM for O2 (recombinant enzyme LSD1, pH 7.5, 25°C, with H3K4me2 (1-21 aa) peptide); Homo sapiens [Gaweska 2009]
- 0.2 mM for H3K4me2 peptide 3-21 (pH not specified in the publication, 25°C); Homo sapiens [Culhane 2006]

kcat:
- 0.004 s-1 for [histone H3 peptide 21mer]-N6-methyl-L-lysine4-methyl-L-lysine9 (pH 8.0, 25°C, recombinant wild-type LSD2); Mus musculus [Karytinos 2009]
- 0.0043 s-1 for [histone H3 peptide 21mer P16A]-N6-methyl-L-lysine4 (pH 8.0, 25°C, recombinant wild-type LSD2); Mus musculus [Karytinos 2009]
- 0.0046 s-1 for [histone H3 peptide 21mer]-N6-methyl-L-lysine4 (pH 8.0, 25°C, recombinant wild-type LSD2); Mus musculus [Karytinos 2009]
- 0.005 s-1 for [histone H3 peptide 21mer]-N6-methyl-L-lysine4-methyl-L-arginine17 (pH 8.0, 25°C, recombinant wild-type LSD2); Mus musculus [Karytinos 2009]
- 0.0058 s-1 for [histone H3 peptide 21mer]-N6-methyl-L-lysine4-acetyl-L-lysine9 (pH 8.0, 25°C, recombinant wild-type LSD2); Mus musculus [Karytinos 2009]
- 0.0068 s-1 for [histone H3 peptide 30mer]-N6-methyl-L-lysine4 (pH 8.0, 25°C, recombinant wild-type LSD2); Mus musculus [Karytinos 2009]
- 0.008 s-1 for [histone H3]-N6-methyl-L-lysine4 (pH 8.0, 22°C, recombinant LSD1); Arabidopsis thaliana [Spedaletti 2008]
- 0.011 s-1 for [histone H3]-N6,N6-dimethyl-L-lysine4 (pH 8.0, 22°C, recombinant LSD1); Arabidopsis thaliana [Spedaletti 2008]
- 0.0222 s-1 for [histone H3 peptide 21mer]-N6,N6-dimethyl-L-lysine4-dimethyl-L-lysine9 (pH 8.0, 25°C, recombinant wild-type LSD2); Mus musculus [Karytinos 2009]
- 0.033 s-1 for [histone H3 peptide 21mer]-N6-methyl-L-lysine4 (pH 8.0, 25°C, recombinant wild-type LSD2); Mus musculus [Karytinos 2009]
- 0.1 s-1 for [histone H3]-N6,N6-L-dimethyllysine4-1-21 (recombinant enzyme, pH 7.5, 25°C); Homo sapiens [Burg 2016]
- 0.1 s-1 for H3K4me2 1-21 peptide (pH 7.5, 25°C, recombinant N-terminally truncated KDM1A); Homo sapiens [Burg 2016]
- 0.157 s-1 for [histone H3]-N6,N6-L-dimethyllysine4-1-21 (recombinant enzyme, presence of a protein corresponding to the linker region of activator CoREST, pH 7.5, 25°C); Homo sapiens [Burg 2016]
- 0.157 s-1 for H3K4me2 1-21 peptide (pH 7.5, 25°C, recombinant N-terminally truncated KDM1A-CoREST-Linker complex); Homo sapiens [Burg 2016]
- 0.159 s-1 for [histone H3]-N6,N6-L-dimethyllysine4-1-21 (recombinant enzyme, presence of activator CoREST, pH 7.5, 25°C); Homo sapiens [Burg 2016]
- 0.159 s-1 for H3K4me2 1-21 peptide (pH 7.5, 25°C, recombinant N-terminally truncated KDM1A-CoREST-C complex); Homo sapiens [Burg 2016]
- 0.199 s-1 for H3K4me2 (1-21 aa) peptide (recombinant enzyme LSD1, pH 7.5, 25°C); Homo sapiens [Gaweska 2009]

kcat/KM:
- 17.66 mM-1 s-1 for H3K4me2 1-21 peptide (pH 7.5, 25°C, recombinant N-terminally truncated KDM1A-CoREST-Linker complex); Homo sapiens [Burg 2016]
- 17.67 mM-1 s-1 for [histone H3]-N6,N6-L-dimethyllysine4-1-21 (recombinant enzyme, presence of a protein corresponding to the linker region of activator CoREST, pH 7.5, 25°C); Homo sapiens [Burg 2016]
- 19.5 mM-1 s-1 for [histone H3]-N6,N6-L-dimethyllysine4-1-21 (recombinant enzyme, presence of activator CoREST, pH 7.5, 25°C); Homo sapiens [Burg 2016]
- 19.53 mM-1 s-1 for H3K4me2 1-21 peptide (pH 7.5, 25°C, recombinant N-terminally truncated KDM1A-CoREST-C complex); Homo sapiens [Burg 2016]
- 22.42 mM-1 s-1 for H3K4me2 1-21 peptide (pH 7.5, 25°C, recombinant N-terminally truncated KDM1A); Homo sapiens [Burg 2016]
- 22.5 mM-1 s-1 for [histone H3]-N6,N6-L-dimethyllysine4-1-21 (recombinant enzyme, pH 7.5, 25°C); Homo sapiens [Burg 2016]
- 76.5 mM-1 s-1 for H3K4me2 (1-21 aa) peptide (recombinant enzyme LSD1, pH 7.5, 25°C); Homo sapiens [Gaweska 2009]

Function:
- KDM1/LSD1-mediated H3K4me2 demethylation and epigenetic regulation model. Model for demethylase regulation by expression, interacting proteins and local chromatin environment; Drosophila melanogaster, Mus musculus, Caenorhabditis elegans [Lan 2008]
- LSD1 has no DNA-binding domain, LSD1 may interact with nuclear receptors NR2E1/ NR2E3 to bind to specific loci around progenitor genes and its promoters and that this binding is developmentally regulated; Mus musculus [Popova 2016]
- although the active site is expanded compared to that of members of the greater amine oxidase superfamily, it is too much sterically restricted to encompass the minimal 21-mer peptide substrate footprint. The remainder of the substrate/product is therefore expected to extend along the surface of KDM1A; Homo sapiens [Burg 2016]
- demethylation by LSD1 is consistent with an amine oxidase-based mechanism in which the methyllysine Nepsilon-CH3 bond is oxidized to an imine intermediate. The reducing equivalents are concomitantly transferred to FAD yielding FADH2, which is recycled to its oxidized state through reduction of molecular oxygen to hydrogen peroxide. The methyllysine imine intermediate subsequently undergoes hydrolysis, resulting in the demethylation of the lysine epsilon-amine group and the release of the byproduct formaldehyde. The reaction mechanism of LSD1 requires a protonatable lysine epsilon-amine for amine oxidation; Homo sapiens [Marmorstein 2009]
- inhibition of LSD1 by oligoamines increases activating H3K4me2 and H3K4me1 marks and decreases repressive H3K9me2 marks at the promoters of reexpressed genes; Homo sapiens [Huang 2009a]
- mechanism of histone H3 demethylation by demethylase LSD1, overview; Homo sapiens [Luka 2011a, Luka 2011b]
- transient hyperglycemia induces recruitment of LSD1 to gene regulation sites/promoters; Homo sapiens, Mus musculus [Brasacchio 2009]
- evolution (LSD1 belongs to the amine oxidase family which are flavin-dependent enzymes that utilize O2 and generate H2O2 and formaldehyde as byproducts); Homo sapiens [Culhane 2006]
- evolution (LSD1 belongs to the flavin adenine dinucleotide (FAD)-dependent amino oxidase family and is conserved in Schizosaccharomyces pombe through humans); Homo sapiens [Marmorstein 2009]
- evolution (histone methylation can be reversed by several histone demethylases, including PAD4/PADI4, BHC110/LSD1, and JmjC domain-containing demethylases. a family of multiprotein complexes contains histone deacetylase 1/2 (HDAC1/2) and the histone demethylase LSD1 (BHC110). LSD1 demethylates mono- and dimethyl histone H3 lysine 4 (H3K4) and belongs to a family of FAD-dependent polyamine oxidases which use molecular oxygen as an electron acceptor to oxidize an amine group); Homo sapiens [Lee 2006b]
- evolution (the enzyme belongs to the JARID family. JARID proteins contain, in addition to the JmjN and JmjC domains, ARID and C5HC2-zinc finger domains, which mediate DNA binding. JARID proteins are, in turn, divided into two subgroups according to the presence, JARID1, or not, JARID2, of chromatin-binding PHD domains); Drosophila melanogaster [Lloret-Llinares 2008]
- malfunction (Cre-induced deletion of SALL4 in gene-targeted BM progenitors results in a remarkable decrease of SALL4-bound and LSD1-bound EBF1, accompanied by a 750fold increase of Lys4-dimethylated histon H3. Knockdown of LSD1 in bone marrow hematopoietic stem and progenitor cells leads to altered SALL4 downstream gene expression and increased cellular activity); Mus musculus [Liu 2013]
- malfunction (Differentiation of neuroblastoma cells results in down-regulation of LSD1. Small interfering RNA-mediated knockdown of LSD1 decreases cellular growth, induces expression of differentiation-associated genes, and increases target gene-specific H3K4 methylation. LSD1 inhibition using monoamine oxidase inhibitors results in an increase of global H3K4 methylation and growth inhibition of neuroblastoma cells in vitro. Small molecule inhibitors of LSD1 inhibit xenograft tumor growth); Homo sapiens [Schulte 2009]
- malfunction (LSD1 knockdown by RNA interference or its displacement from the chromatin by antineoplastic agents caused an increase in the levels of a subset of LSD1 target genes); Mus musculus [Nair 2012]
- malfunction (a KDM1 mutant T08D10.2 shows extended lifespan, analysis of demethylase developmental expression patterns and mutant/knockdown phenotypes, overview); Caenorhabditis elegans [Lan 2008]
- malfunction (a KDM1 mutant is embryonic lethal, analysis of demethylase developmental expression patterns and mutant/knockdown phenotypes, overview); Mus musculus [Lan 2008]
- malfunction (a strong increase in H3K4me3 is detected in polytene chromosomes from homozygous lid12367 mutants. Gene lid mutations result in small imaginal discs); Drosophila melanogaster [Lloret-Llinares 2008]
- malfunction (depletion of LSD1 in an immortalized olfactory-placode-derived cell line (OP6) results in multigenic and multiallelic odorant receptor (OR) transcription per cell, while not seemingly disrupting the ability of these cells to activate new OR genes during clonal expansion. LSD1 depletion does not seem to alter OR representation in OP6 cell populations. Apparent systematic accumulation of H3K4me2 (and possibly H3K9me2) in LSD1-depleted cell populations); Mus musculus [Vyas 2017]
- malfunction (depletion of LSD1 or inhibition of its activity with monoamine oxidase inhibitors (MAOIs) results in the accumulation of repressive chromatin and a block to viral gene expression. HCF-1 depletion resulted in a concomitant decrease in the recruitment of LSD1); Homo sapiens [Liang 2009]
- malfunction (dysregulation of the enzyme action, in balance with the H3K4 methylation, may be a major cause for vascular inflammation and metabolic memory associated with diabetic complications, overview); Mus musculus [Reddy 2008]
- malfunction (in normal human fibroblasts with a tight hTERT repression, a pharmacological inhibition of LSD1 leads to a weak hTERT expression, and a robust induction of hTERT mRNA occurs when LSD1 and histone deacetylases are both inhibited. Small interference RNA-mediated depletion of both LSD1 and CoREST, a co-repressor in HDAC-containing complexes, synergistically activate hTERT transcription. In cancer cells, inhibition of LSD1 activity or knocking-down of its expression lead to significant increases in levels of hTERT mRNA and telomerase activity, phenotype, overview. LSD1 occupies the hTERT proximal promoter, and its depletion results in elevated dimethylation of histone H3-K4 accompanied by increased H3 acetylation locally in cancer cells); Homo sapiens [Zhu 2008]
- malfunction (in p53-null mice, LSD1 binding is depleted, H3K4me2 is increased, and H3K9me2 remains unchanged compared to those of the wild type. Partial hepatectomy of wild-type mouse liver and induces a regenerative response, which leads to a loss of p53, increases H3K4me2, and decreases LSD1 interaction at AFP chromatin, in parallel with reactivation of AFP expression); Mus musculus [Tsai 2008]
- malfunction (inhibition of LSD1 by polyamine analogues increases activating H3K4me2 and acetyl H3K9 marks and decreases repressive H3K9me1 and H3K9me2 marks at the promoters of reexpressed genes); Homo sapiens [Huang 2007]
- malfunction (knockdown of LSD1 diminishes LSD1 occupancy on the IL1beta and the IL6 promoter, while promoter occupancy on those promoters cannot be detected with an IgG control antibody. Inhibition of LSD1 by an siRNA approach is accompanied by an increase of the active histone mark H3K4me2 and a decrease in the repressive H3K9me2 mark, resulting in activation of IL1beta and IL6 genes after LSD1 silencing); Homo sapiens [Janzer 2012]
- malfunction (loss of LSD1 causes gamma-irradiation hypersensitivity and increased homologous recombination); Homo sapiens [Mosammaparast 2013]
- malfunction (mutations of the fly KDM1 homolog lead to sex-specific embryonic lethality and sterility in the surviving (primarily female) offspring, likely due to defects in ovary development, a KDM1 mutant shows female sterility, analysis of demethylase developmental expression patterns and mutant/knockdown phenotypes, overview); Drosophila melanogaster [Lan 2008]
- malfunction (oocytes from KDM1B-deficient females show a substantial increase in H3K4 methylation and fail to set up the DNA methylation marks at four out of seven imprinted genes examined); Mus musculus [Ciccone 2009]
- malfunction (pharmacological inhibition of LSD1 in retinal explants cultured from PN1 to PN8 has three major effects. It prevents the normal decrease in expression of genes associated with progenitor function, it blocks rod photoreceptor development, and it increases expression of genes associated with other retinal cell types, e.g. genes Gnat2, Otop3, Pde6c, and Gnb3. Enzyme inhibition blocks rhodopsin expression in PN1 retinal explants, changes in rhodopsin expression caused by trans-2-phenylcyclopropylamine are not secondary to changes in cell proliferation or cell death. LSD1 enzyme inhibition changes the expression of many genes, but does not change the expression levels of these key regulators of retina development, microarrays, detailed overview); Mus musculus [Popova 2016]
- malfunction (treatment of HCT-116 colon adenocarcinoma cells with oligoamine analogues inhibitors in vitro results in increased H3K4 methylation and reexpression of silenced SFRP genes. This reexpression is also accompanied by a decrease in H3K9me2 repressive mark); Homo sapiens [Huang 2009b]
- metabolism (LSD1 microarray transcriptome analysis, overview); Homo sapiens [Janzer 2012]
- metabolism (LincRNAFEZF1-AS1 represses p21 expression to promote gastric cancer proliferation through LSD1-mediated H3K4me2 demethylation. FEZF1-AS1 recruits and binds to LSD1 to epigenetically repress downstream gene p21, thereby promoting proliferation in advanced stages of gastric cancer. FEZF1-AS1 is a long non-coding RNA (lncRNA) producing a 2564 bp transcript, located in chromosome 7. FEZF1-AS1 upregulation is associated with tumor size, stage and poor survival of gastric cancer patients. FEZF1-AS1 promotes gastric cancer cells proliferation in vitro and vivo); Homo sapiens [Liu 2017]
- metabolism (a family of multiprotein complexes contains histone deacetylase 1/2 (HDAC1/2) and the histone demethylase BHC110 (LSD1). Reconstitution of recombinant complexes reveals a functional connection between HDAC1 and BHC110 only when nucleosomal substrates are present. The enzymatic activity of BHC110 is required to achieve optimal deacetylation in vitro. In vivo functional cross talk between the demethylase and deacetylase enzymes is detected. Demethylation of nucleosomes enhances deacetylation); Homo sapiens [Lee 2006b]
- metabolism (demethylation activity is decreased by other modifications on the H3 tail, such as acetylation and phosphorylation, suggesting possible regulatory mechanisms); Homo sapiens [Mimasu 2008b]
- metabolism (histone methylation is a dynamic process regulated by the addition of methyl groups by histone methyltransferases and removal of methyl groups from mono- and dimethyllysines by lysine specific demethylase 1, LSD1, and from mono-, di, and trimethyllysines by specific JumonjiC, JmjC, domain-containing demethylases); Homo sapiens [Sharma 2010]
- metabolism (histone modification is a major mechanism of regulation in gene expression, replication, and repair); Homo sapiens [Culhane 2006]
- metabolism (hyperglycemia/hyperinsulinemia induces changes in expression of chromatin modifying genes and their regulation by histone modifications, overview. Crosstalk between these histone modifications under hyperinsulinemic/hyperglycemic conditions: no change in H3K9me1 levels at the coding regions of histone H3K9 demethylase (Jmjd2b) and H3K4 demethylase (Aof1), and decreased H3K4me1 levels at Myst4 and Jmjd2b, and increased H3K4me1 levels at Set and Aof1. Levels of H3K9me1 are only changed at histone acetylase (Myst4) and deacetylase (Set), highlighting the role of this modification in regulating histone acetylation only. The chromatin remodelling genes Myst4, Jmjd2b, Set, and Aof1 show similar pattern of change for H3Ac and H3K4me1 on Myst4, Jmjd2b, Aof1 and Set gene promoter regions under both low glucose and high glucose condition after insulin stimulation); Mus musculus [Gupta 2012]
- metabolism (the enzyme is involved in patterns of specific lysine methyl modifications achieved by a precise lysine methylation system, consisting of proteins that add, remove and recognize the specific lysine methyl marks. KDM1/LSD1 is linked to an ERalpha-mediated gene activation program in a ligand-dependent manner, with approximately 58% of ERalpha + promoters also exhibiting KDM1/LSD1 recruitment. H3K27me3 and H3K4me3 demethylation are likely to be coupled, the demethylases are also likely to be involved in the developmentally programmed silencing of PcG targets); Drosophila melanogaster, Mus musculus, Caenorhabditis elegans [Lan 2008]
- physiological function (H3K4me2 demethylation marks sites of DNA damage and is cell cycle and LSD1 dependent. LSD1 recruitment to sites of DNA damage is dependent on E3 ligase RNF168, overview. LSD1 is recruited to sites of DNA damage but its retention is relatively transient. LSD1 promotes 53BP1 foci formation primarily in late S/G2 cells, and LSD1 promotes H2A/H2A.X ubiquitylation upon DNA damage); Homo sapiens [Mosammaparast 2013]
- physiological function (LSD1 acts as a prime corepressor for TLX, LSD1 interacts directly with TLX via its SWIRM and amine oxidase domains potentiating the transrepressive function of TLX through its histone demethylase activity. LSD1 and TLX are recruited to a TLX-binding site in the PTEN gene promoter, accompanied by the demethylation of H3K4me2 and deacetylation of H3); Homo sapiens [Yokoyama 2008]
- physiological function (LSD1 allows transcription factors or corepressor complexes to selectively initiate or repress transcription via demethylation of lysine residues 4 or 9 of histone 3, thereby controlling gene expression programs. LSD1 modulates tumor cell biology by demethylating monomethyl and dimethyl lysines 4 or 9 in histone H3. LSD1 specificity and mechanism of action are complex-dependent. Expression of the chromatin-modifying enzyme lysine-specific demethylase 1 in neuroblastoma is correlated with adverse outcome and inversely correlated with differentiation in neuroblastic tumors); Homo sapiens [Schulte 2009]
- physiological function (LSD1 can repress gene expression through the demethylation H3K4me1/2, this methylation site is associated with transcriptionally poised or active genes. But LSD1 also associates with the androgen receptor (AR) to enhance the expression of AR target genes. LSD1 is implicated in AR-dependent demethylation of H3K9me1/2, a methylation site enriched in silent chromatin. Enzyme Lsd1 demethylate mono- and dimethylated Lys370 in the regulatory domain of the tumor suppressor p53, precluding the binding of the transcriptional coactivator 53BP1. The complexes in which LSD1 resides tightly coordinate its gene regulatory functions and also influence its specificity for histone and non-histone substrates. LSD1 possesses coactivator functions); Homo sapiens [Marmorstein 2009]
- physiological function (LSD1 catalyzes the demethylation of mono- and dimethylated histone H3-K4 and also H3-K9, it exhibits diverse transcriptional activities by mediating chromatin reconfiguration. LSD1 represses hTERT transcription via demethylating H3-K4 in normal and cancerous cells, and together with HDACs, participates in the establishment of a stable repression state of the hTERT gene in normal or differentiated malignant cells. Role for LSD1 in controlling hTERT transcription); Homo sapiens [Zhu 2008]

Enzyme: EC 1.14.99.66: [histone H3]-N6,N6-dimethyl-L-lysine4 FAD-dependent demethylase.

References:
[Spedaletti 2008] Spedaletti, V.; Polticelli, F.; Capodaglio, V.; Schinina, M.E.; Stano, P.; Federico, R.; Tavladoraki, P. Characterization of a lysine-specific histone demethylase from Arabidopsis thaliana (2008), Biochemistry, 47, 4936-4947.
[Reddy 2008] Reddy, M.A.; Villeneuve, L.M.; Wang, M.; Lanting, L.; Natarajan, R. Role of the lysine-specific demethylase 1 in the proinflammatory phenotype of vascular smooth muscle cells of diabetic mice (2008), Circ. Res., 103, 615-623.
[Karytinos 2009] Karytinos, A.; Forneris, F.; Profumo, A.; Ciossani, G.; Battaglioli, E.; Binda, C.; Mattevi, A. A novel mammalian flavin-dependent histone demethylase (2009), J. Biol. Chem., 284, 17775-17782.
[Yokoyama 2008] Yokoyama, A.; Takezawa, S.; Schuele, R.; Kitagawa, H.; Kato, S. Transrepressive function of TLX requires the histone demethylase LSD1 (2008), Mol. Cell. Biol., 28, 3995-4003.
[Tsai 2008] Tsai, W.W.; Nguyen, T.T.; Shi, Y.; Barton, M.C. p53-targeted LSD1 functions in repression of chromatin structure and transcription in vivo (2008), Mol. Cell. Biol., 28, 5139-5146.
[Ciccone 2009] Ciccone, D.N.; Su, H.; Hevi, S.; Gay, F.; Lei, H.; Bajko, J.; Xu, G.; Li, E.; Chen, T. KDM1B is a histone H3K4 demethylase required to establish maternal genomic imprints (2009), Nature, 461, 415-418.
[Huang 2009a] Huang, Y.; Stewart, T.M.; Wu, Y.; Baylin, S.B.; Marton, L.J.; Perkins, B.; Jones, R.J.; Woster, P.M.; Casero, R.A. Novel oligoamine analogues inhibit lysine-specific demethylase 1 and induce reexpression of epigenetically silenced genes (2009), Clin. Cancer Res., 15, 7217-7228.
[Sharma 2010] Sharma, S.K.; Wu, Y.; Steinbergs, N.; Crowley, M.L.; Hanson, A.S.; Casero, R.A.; Woster, P.M. (Bis)urea and (bis)thiourea inhibitors of lysine-specific demethylase 1 as epigenetic modulators (2010), J. Med. Chem., 53, 5197-5212.
[Luka 2011a] Luka, Z.; Moss, F.; Loukachevitch, L.V.; Bornhop, D.J.; Wagner, C. Histone demethylase LSD1 is a folate-binding protein (2011), Biochemistry, 50, 4750-4756.
[Liu 2013] Liu, L.; Souto, J.; Liao, W.; Jiang, Y.; Li, Y.; Nishinakamura, R.; Huang, S.; Rosengart, T.; Yang, V.; Schuster, M.; Ma, Y.; Yang, J. Histone demethylase LSD1 is involved in SALL4 mediated transcriptional repression in hematopoietic stem cells (2013), J. Biol. Chem., 288, 34719-34728.
[Mosammaparast 2013] Mosammaparast, N.; Kim, H.; Laurent, B.; Zhao, Y.; Lim, H.J.; Majid, M.C.; Dango, S.; Luo, Y.; Hempel, K.; Sowa, M.E.; Gygi, S.P.; Steen, H.; Harper, J.W.; Yankner, B.; Shi, Y. The histone demethylase LSD1/KDM1A promotes the DNA damage response (2013), J. Cell Biol., 203, 457-470.
[Nair 2012] Nair, V.D.; Ge, Y.; Balasubramaniyan, N.; Kim, J.; Okawa, Y.; Chikina, M.; Troyanskaya, O.; Sealfon, S.C. Involvement of histone demethylase LSD1 in short-time-scale gene expression changes during cell cycle progression in embryonic stem cells (2012), Mol. Cell. Biol., 32, 4861-4876.
[Burg 2016] Burg, J.M.; Gonzalez, J.J.; Maksimchuk, K.R.; McCafferty, D.G. Lysine-specific demethylase 1A (KDM1A/LSD1) product recognition and kinetic analysis of full-length histones (2016), Biochemistry, 55, 1652-1662 .
[Amano 2017] Amano, Y.; Kikuchi, M.; Sato, S.; Yokoyama, S.; Umehara, T.; Umezawa, N.; Higuchi, T. Development and crystallographic evaluation of histone H3 peptide with N-terminal serine substitution as a potent inhibitor of lysine-specific demethylase 1 (2017), Bioorg. Med. Chem., 25, 2617-2624 .
[Liu 2017] Liu, Y.W.; Xia, R.; Lu, K.; Xie, M.; Yang, F.; Sun, M.; De, W.; Wang, C.; Ji, G. LincRNAFEZF1-AS1 represses p21 expression to promote gastric cancer proliferation through LSD1-mediated H3K4me2 demethylation (2017), Mol. Cancer, 16, 39 .
[Vyas 2017] Vyas, R.N.; Meredith, D.; Lane, R.P. Lysine-specific demethylase-1 (LSD1) depletion disrupts monogenic and monoallelic odorant receptor (OR) expression in an olfactory neuronal cell line (2017), Mol. Cell. Neurosci., 82, 1-11 .
[Popova 2016] Popova, E.Y.; Pinzon-Guzman, C.; Salzberg, A.C.; Zhang, S.S.; Barnstable, C.J. LSD1-mediated demethylation of H3K4me2 is required for the transition from late progenitor to differentiated mouse rod photoreceptor (2016), Mol. Neurobiol., 53, 4563-4581 .
[Mimasu 2008b] Mimasu, S.; Sengoku, T.; Fukuzawa, S.; Umehara, T.; Yokoyama, S. Crystal structure of histone demethylase LSD1 and tranylcypromine at 2.25 A (2008), Biochem. Biophys. Res. Commun., 366, 15-22 .
[Janzer 2012] Janzer, A.; Lim, S.; Fronhoffs, F.; Niazy, N.; Buettner, R.; Kirfel, J. Lysine-specific demethylase 1 (LSD1) and histone deacetylase 1 (HDAC1) synergistically repress proinflammatory cytokines and classical complement pathway components (2012), Biochem. Biophys. Res. Commun., 421, 665-670 .
[Gaweska 2009] Gaweska, H.; Henderson Pozzi, M.; Schmidt, D.M.; McCafferty, D.G.; Fitzpatrick, P.F. Use of pH and kinetic isotope effects to establish chemistry as rate-limiting in oxidation of a peptide substrate by LSD1 (2009), Biochemistry, 48, 5440-5445 .
[Luka 2011b] Luka, Z.; Moss, F.; Loukachevitch, L.V.; Bornhop, D.J.; Wagner, C. Histone demethylase LSD1 is a folate-binding protein (2011), Biochemistry, 50, 4750-4756 .
[Marmorstein 2009] Marmorstein, R.; Trievel, R.C. Histone modifying enzymes structures, mechanisms, and specificities (2009), Biochim. Biophys. Acta, 1789, 58-68 .
[Gupta 2012] Gupta, J.; Kumar, S.; Li, J.; Krishna Murthy Karuturi, R.; Tikoo, K. Histone H3 lysine 4 monomethylation (H3K4me1) and H3 lysine 9 monomethylation (H3K9me1) distribution and their association in regulating gene expression under hyperglycaemic/hyperinsulinemic conditions in 3T3 cells (2012), Biochimie, 94, 2656-2664 .
[Duan 2018] Duan, Y.; Qin, W.; Suo, F.; Zhai, X.; Guan, Y.; Wang, X.; Zheng, Y.; Liu, H. Design, synthesis and in vitro evaluation of stilbene derivatives as novel LSD1 inhibitors for AML therapy (2018), Bioorg. Med. Chem., 26, 6000-6014 .
[Kakizawa 2018] Kakizawa, T.; Ota, Y.; Itoh, Y.; Suzuki, T. Histone H3 peptides incorporating modified lysine residues as lysine-specific demethylase 1 inhibitors (2018), Bioorg. Med. Chem. Lett., 28, 167-169 .
[Schulte 2009] Schulte, J.H.; Lim, S.; Schramm, A.; Friedrichs, N.; Koster, J.; Versteeg, R.; Ora, I.; Pajtler, K.; Klein-Hitpass, L.; Kuhfittig-Kulle, S.; Metzger, E.; Schuele, R.; Eggert, A.; Buettner, R.; Kirfel, J. Lysine-specific demethylase 1 is strongly expressed in poorly differentiated neuroblastoma implications for therapy (2009), Cancer Res., 69, 2065-2071 .
[Huang 2009b] Huang, Y.; Stewart, T.M.; Wu, Y.; Baylin, S.B.; Marton, L.J.; Perkins, B.; Jones, R.J.; Woster, P.M.; Casero, R.A. Novel oligoamine analogues inhibit lysine-specific demethylase 1 and induce reexpression of epigenetically silenced genes (2009), Clin. Cancer Res., 15, 7217-7228 .
[Lan 2008] Lan, F.; Nottke, A.C.; Shi, Y. Mechanisms involved in the regulation of histone lysine demethylases (2008), Curr. Opin. Cell Biol., 20, 316-325 .
[Brasacchio 2009] Brasacchio, D.; Okabe, J.; Tikellis, C.; Balcerczyk, A.; George, P.; Baker, E.K.; Calkin, A.C.; Brownlee, M.; Cooper, M.E.; El-Osta, A. Hyperglycemia induces a dynamic cooperativity of histone methylase and demethylase enzymes associated with gene-activating epigenetic marks that coexist on the lysine tail (2009), Diabetes, 58, 1229-1236 .
[Schulz-Fincke 2018] Schulz-Fincke, J.; Hau, M.; Barth, J.; Robaa, D.; Willmann, D.; Kuerner, A.; Haas, J.; Greve, G.; Haydn, T.; Fulda, S.; Luebbert, M.; Luedeke, S.; Berg, T.; Sippl, W.; Schuele, R.; Jung, M. Structure-activity studies on N-substituted tranylcypromine derivatives lead to selective inhibitors of lysine specific demethylase 1 (LSD1) and potent inducers of leukemic cell differentiation (2018), Eur. J. Med. Chem., 144, 52-67 .
[Culhane 2006] Culhane, J.C.; Szewczuk, L.M.; Liu, X.; Da, G.; Marmorstein, R.; Cole, P.A. A mechanism-based inactivator for histone demethylase LSD1 (2006), J. Am. Chem. Soc., 128, 4536-4537 .
[Lee 2006b] Lee, M.G.; Wynder, C.; Bochar, D.A.; Hakimi, M.A.; Cooch, N.; Shiekhattar, R. Functional interplay between histone demethylase and deacetylase enzymes (2006), Mol. Cell. Biol., 26, 6395-6402 .
[Liang 2009] Liang, Y.; Vogel, J.; Narayanan, A.; Peng, H.; Kristie, T. Inhibition of the histone demethylase LSD1 blocks alpha-herpesvirus lytic replication and reactivation from latency (2009), Nat. Med., 15, 1312-1317 .
[Lloret-Llinares 2008] Lloret-Llinares, M.; Carre, C.; Vaquero, A.; de Olano, N.; Azorin, F. Characterization of Drosophila melanogaster JmjC+N histone demethylases (2008), Nucleic Acids Res., 36, 2852-2863 .
[Zhu 2008] Zhu, Q.; Liu, C.; Ge, Z.; Fang, X.; Zhang, X.; Straat, K.; Bjoerkholm, M.; Xu, D. Lysine-specific demethylase 1 (LSD1) is required for the transcriptional repression of the telomerase reverse transcriptase (hTERT) gene (2008), PLoS ONE, 3, e1446 .
[Huang 2007] Huang, Y.; Greene, E.; Murray Stewart, T.; Goodwin, A.C.; Baylin, S.B.; Woster, P.M.; Casero, R.A. Inhibition of lysine-specific demethylase 1 by polyamine analogues results in reexpression of aberrantly silenced genes (2007), Proc. Natl. Acad. Sci. USA, 104, 8023-8028 .